EC 3.1.4.39: alkylglycerophosphoethanolamine phosphodiesterase (BRENDA) (part 3 of 10)
Reaction: 1-alkyl-sn-glycero-3-phosphoethanolamine + H2O = 1-alkyl-sn-glycerol 3-phosphate + ethanolamine

Activators (+):
- bFGF (induces a 1.9fold higher ATX mRNA expression); Homo sapiens [Kehlen 2004]
- Co2+ (extracellular enzyme); Homo sapiens [Xie 2004]
- EGF (induces a 2.3fold higher ATX mRNA expression); Homo sapiens [Kehlen 2004]
- heparin (enhances the lysoPLD activity of isozyme ATXalpha toward lysophosphatidylcholine up to 2fold, but it has no detectable effect on the activity of isozyme ATXbeta); Mus musculus, Homo sapiens [Perrakis 2014]
- IL-6 (induces a marked increase in ATX mRNA expression); Homo sapiens [Kehlen 2004]
- integrins (ATX activity against exogenously provided and cell-associated substrates is increased by integrin binding); Homo sapiens [Fulkerson 2011]

Inhibitors (-):
- Hypothesis that a protein in hen egg white masks the lysoPLD activity in undiluted egg white, and that dilution at more than 10times results in a high decline of the inhibitory activity; Gallus gallus [Morishige 2007]
- inhibitor development and synthesis, anti and syn forms of the molecules show different effects on the inhibitory potency, homology model docking study, overview; Homo sapiens [East 2010]
- inhibitor screening of thiazolone derivatives, overview. Screening for specific enzyme inhibitors using TG-mTMP, a highly sensitive fluorescence probe for the enzyme, that consists of enzyme recognition moiety, linker moiety, and fluorophore. It is almost nonfluorescent before the enzymatic reaction, and the enzyme generates strongly fluorescent 6-hydroxy-9-(4-methoxy-2-methylphenyl)-3H-xanthen-3-one with elimination of thymidine monophosphate and formaldehyde. In vitro and In vivo studies and evaluation of optimized inhibitors, inhibitory potencies of monosubstituted and disubstituted aryl-methyl derivatives, overview; Mus musculus [Kawaguchi 2013]
- inhibitor screening of thiazolone derivatives, overview. Screening for specific enzyme inhibitors using TG-mTMP, a highly sensitive fluorescence probe for the enzyme, that consists of enzyme recognition moiety, linker moiety, and fluorophore. It is almost nonfluorescent before the enzymatic reaction, and the enzyme generates strongly fluorescent 6-hydroxy-9-(4-methoxy-2-methylphenyl)-3H-xanthen-3-one with elimination of thymidine monophosphate and formaldehyde. In vitro and In vivo studies and evaluation of optimized inhibitors. No or poor inhibition by (5Z)-2-(azepan-1-yl)-5-(4-propoxybenzylidene)-1,3-thiazol-4(5H)-one, (5Z)-2-(morpholin-4-yl)-5-[4-(pentyloxy)benzylidene]-1,3-thiazol-4(5H)-one, (5Z)-2-(4-ethylpiperazin-1-yl)-5-(4-fluorobenzylidene)-1,3-thiazol-4(5H)-one, and (5Z)-5-(2-chlorobenzylidene)-2-(4-methylpiperazin-1-yl)-1,3-thiazol-4(5H)-one; Danio rerio [Kawaguchi 2013]
- no inhibition by 4 at 0.01 mM; Homo sapiens [Jiang 2011]
- not affected by dioleoylphosphatidic acid, 1-oleoyl-glycerol, sphingosine, glycerol 3-phosphate; Streptomyces chromofuscus [van Meeteren 2005]
- not inhibited by 2-(4-[[(2-trifluoromethylphenyl)amino]carbonothioyl]-1-piperazinyl)-8-ethyl-5-oxo-5,8-dihydropyrido[2,3-d]pyrimidine-6-carboxylic acid; Homo sapiens [Hoeglund 2010b]
- possible involement of furin in secretion of ATX by adipocytes tested, furin inhibitor decanoyl-ArgValLysArgchloromethylketone does not modify secretion or lysophospholipase D activity of ATX; Mus musculus [Pradere 2007]
- several extracts from edible plant seeds (sesame, sunflower, soybean) tested for the inhibition of lysoPLD activity, show a inhibition (>80%) of lysoPLD, fluorometric assay is favored over the spectrophotometric assay, ESI-MS/MS spectrum and MRM spectrum of major lysophosphatidic acids from seed lipid; Bos taurus [Liu 2007]
- the low hydrophobicity of an inhibitor is a critical factor in its preference for the binding to a noncatalytic binding site over a catalytic binding site in ATX. Structure-activity relationship of inhibition on lysoPLD activity by polyphenols, overview. Resveratrol, caffeine, L-amino acids, tyrosine, phenylalanine, and 3-(3,4-dihydroxyphenyl)alanine, and phenolic antioxidants (propyl gallate, BHT, BHA), methyl (R)-(þ)-2-(4-hydroxyphenoxy)propionate, 3-(4-hydroxyphenyl)-1-propanol, and 4-(4-hydroxyphenyl)-2-butanone are inactive. Also inactive are flavonols kaempferol, tamarixetin, flavones luteolin, apigenin, chrysin, flavanols (+)-catechin, (-)-epicatechin, isoflavones daidzein, genistein; the low hydrophobicity of an inhibitor is a critical factor in its preference for the binding to a noncatalytic binding site over a catalytic binding site in ATX. Structure-activity relationship of inhibition on lysoPLD activity by polyphenols, overview. Resveratrol, caffeine, L-amino acids, tyrosine, phenylalanine, and 3-(3,4-dihydroxyphenyl)alanine, and phenolic antioxidants (propyl gallate, BHT, BHA), methyl (R)-(+)-2-(4-hydroxyphenoxy)propionate, 3-(4-hydroxyphenyl)-1-propanol, and 4-(4-hydroxyphenyl)-2-butanone are inactive. Also inactive are flavonols kaempferol, tamarixetin, flavones luteolin, apigenin, chrysin, flavanols (+)-catechin, (-)-epicatechin, isoflavones daidzein, genistein; Homo sapiens [Ueda 2010]
- (5Z)-2-(4-ethylpiperazin-1-yl)-5-(4-fluorobenzylidene)-1,3-thiazol-4(5H)-one (93.8% inhibition at 0.01 mM); Mus musculus [Kawaguchi 2013]
- (5Z)-2-(azepan-1-yl)-5-(4-propoxybenzylidene)-1,3-thiazol-4(5H)-one (96.6% inhibition at 0.01 mM); Mus musculus [Kawaguchi 2013]
- (5Z)-2-(morpholin-4-yl)-5-[4-(pentyloxy)benzylidene]-1,3-thiazol-4(5H)-one (93.3% inhibition at 0.01 mM); Mus musculus [Kawaguchi 2013]
- (5Z)-3-benzyl-5-[(1,3-dimethyl-2-oxo-2,3-dihydro-1H-benzimidazol-5-yl)methylidene]-1,3-thiazolidine-2,4-dione; Mus musculus [Albers 2010]
- (5Z)-5-(2-chlorobenzylidene)-2-(4-methylpiperazin-1-yl)-1,3-thiazol-4(5H)-one (96.1% inhibition at 0.01 mM); Mus musculus [Kawaguchi 2013]
- (5Z)-5-(3,4-dichlorobenzylidene)-2-(4-methylpiperazin-1-yl)-1,3-thiazol-4(5H)-one (10.5% inhibition at 0.01 mM); Danio rerio [Kawaguchi 2013]
- (5Z)-5-(3,4-dichlorobenzylidene)-2-(4-methylpiperazin-1-yl)-1,3-thiazol-4(5H)-one (94.9% inhibition at 0.01 mM); Mus musculus [Kawaguchi 2013]
- (5Z)-5-(3,4-dichlorobenzylidene)-2-(piperazin-1-yl)-1,3-thiazol-4(5H)-one; Danio rerio, Mus musculus [Kawaguchi 2013]
- (5Z)-5-(3,4-dichlorobenzylidene)-2-[4-[4-(dihydroxymethyl)benzyl]piperazin-1-yl]-1,3-thiazol-4(5H)-one; Danio rerio, Mus musculus [Kawaguchi 2013]
- (5Z)-5-(3,4-dimethoxybenzylidene)-2-[4-(2-hydroxyethyl)piperazin-1-yl]-1,3-thiazol-4(5H)-one (18.1% inhibition at 0.01 mM); Danio rerio [Kawaguchi 2013]
- (5Z)-5-(3,4-dimethoxybenzylidene)-2-[4-(2-hydroxyethyl)piperazin-1-yl]-1,3-thiazol-4(5H)-one (95.3% inhibition at 0.01 mM); Mus musculus [Kawaguchi 2013]
- (5Z)-5-(3-bromobenzylidene)-2-(4-ethylpiperazin-1-yl)-1,3-thiazol-4(5H)-one (70.9% inhibition at 0.01 mM); Danio rerio [Kawaguchi 2013]
- (5Z)-5-(3-bromobenzylidene)-2-(4-ethylpiperazin-1-yl)-1,3-thiazol-4(5H)-one (90.7% inhibition at 0.01 mM); Mus musculus [Kawaguchi 2013]
- (5Z)-5-(4-chlorobenzylidene)-2-(4-ethylpiperazin-1-yl)-1,3-thiazol-4(5H)-one (6.2% inhibition at 0.01 mM); Danio rerio [Kawaguchi 2013]
- (5Z)-5-(4-chlorobenzylidene)-2-(4-ethylpiperazin-1-yl)-1,3-thiazol-4(5H)-one (91.5% inhibition at 0.01 mM); Mus musculus [Kawaguchi 2013]
- (5Z)-5-(4-ethoxy-3-methoxybenzylidene)-2-[4-(2-hydroxyethyl)piperazin-1-yl]-1,3-thiazol-4(5H)-one (15.7% inhibition at 0.01 mM); Danio rerio [Kawaguchi 2013]
- (5Z)-5-(4-ethoxy-3-methoxybenzylidene)-2-[4-(2-hydroxyethyl)piperazin-1-yl]-1,3-thiazol-4(5H)-one (92.2% inhibition at 0.01 mM); Mus musculus [Kawaguchi 2013]
- (5Z)-5-(4-hydroxy-3,5-dimethoxybenzylidene)-2-(morpholin-4-yl)-1,3-thiazol-4(5H)-one (23.7% inhibition at 0.01 mM); Danio rerio [Kawaguchi 2013]
- (5Z)-5-(4-hydroxy-3,5-dimethoxybenzylidene)-2-(morpholin-4-yl)-1,3-thiazol-4(5H)-one (93.2% inhibition at 0.01 mM); Mus musculus [Kawaguchi 2013]
- (5Z)-5-benzylidene-2-(4-ethylpiperazin-1-yl)-1,3-thiazol-4(5H)-one (69.4% inhibition at 0.01 mM); Danio rerio [Kawaguchi 2013]
- (5Z)-5-benzylidene-2-(4-ethylpiperazin-1-yl)-1,3-thiazol-4(5H)-one (97.7% inhibition at 0.01 mM); Mus musculus [Kawaguchi 2013]
- 1,10-phenanthroline (0.5 mM); Homo sapiens [Clair 2005a, Clair 2005b]
- 1,10-phenanthroline (extracellular enzyme); Homo sapiens [Xie 2004]
- 1,10-phenanthroline (inhibitory effects of 1,10-phenanthroline at different concentrations on lysoPLD activity against palmitoyl-lysophosphatidylcholine); Gallus gallus [Morishige 2007]
- 1,10-phenantroline (50% inhibition at 2.5 mM, 70% inhibition); Hemiscorpius lepturus [Borchani 2013]
- 1-acyl glycerol 3-phosphate (also fatty alcohol phosphates (structurally 1-acyl glycerol 3-phosphate analogs)); Mus musculus [Federico 2008]
- 1-arachidonoyl-lysophosphatidic acid (Clarification of the structural importance of acyl chain for the inhibitory effect of lysophosphatidic acid on lysoPLD activity. Lysophosphatidic acids with polyunsaturated acyl chains are more potent than those with saturated acyl chains in the inhibition of serum lysoPLD activity); Bos taurus [Liu 2007]
- 1-arachidoyl-lysophosphatidic acid (Clarification of the structural importance of acyl chain for the inhibitory effect of lysophosphatidic acid on lysoPLD activity. Lysophosphatidic acids with polyunsaturated acyl chains are more potent than those with saturated acyl chains in the inhibition of serum lysoPLD activity); Bos taurus [Liu 2007]
- 1-bromo-3(s)-hydroxy-4-(palmitoyloxy) butylphosphonate (inhibitory in vitro and in vivo); Mus musculus [Hozumi 2013]
- 1-hexanoyl-lysophosphatidic acid (Clarification of the structural importance of acyl chain for the inhibitory effect of lysophosphatidic acid on lysoPLD activity. Lysophosphatidic acids with polyunsaturated acyl chains are more potent than those with saturated acyl chains in the inhibition of serum lysoPLD activity); Bos taurus [Liu 2007]
- 1-linoleoyl-lysophosphatidic acid (Clarification of the structural importance of acyl chain for the inhibitory effect of lysophosphatidic acid on lysoPLD activity. Lysophosphatidic acids with polyunsaturated acyl chains are more potent than those with saturated acyl chains in the inhibition of serum lysoPLD activity); Bos taurus [Liu 2007]
- 1-myristoyl-lysophosphatidic acid; Streptomyces chromofuscus [van Meeteren 2005]
- 1-myristoyl-lysophosphatidic acid (competitive inhibition of lysoPLD. Clarification of the structural importance of acyl chain for the inhibitory effect of lysophosphatidic acid on lysoPLD activity. Lysophosphatidic acids with polyunsaturated acyl chains are more potent than those with saturated acyl chains in the inhibition of serum lysoPLD activity); Bos taurus [Liu 2007]
- 1-oleoyl-lysophosphatidic acid; Streptomyces chromofuscus [van Meeteren 2005]
- 1-oleoyl-lysophosphatidic acid (Clarification of the structural importance of acyl chain for the inhibitory effect of lysophosphatidic acid on lysoPLD activity. Lysophosphatidic acids with polyunsaturated acyl chains are more potent than those with saturated acyl chains in the inhibition of serum lysoPLD activity); Bos taurus [Liu 2007]
- 1-palmitoyl-lysophosphatidic acid; Streptomyces chromofuscus [van Meeteren 2005]
- 1-palmitoyl-lysophosphatidic acid (Clarification of the structural importance of acyl chain for the inhibitory effect of lysophosphatidic acid on lysoPLD activity. Lysophosphatidic acids with polyunsaturated acyl chains are more potent than those with saturated acyl chains in the inhibition of serum lysoPLD activity); Bos taurus [Liu 2007]
- 1-stearoyl-lysophosphatidic acid (Clarification of the structural importance of acyl chain for the inhibitory effect of lysophosphatidic acid on lysoPLD activity. Lysophosphatidic acids with polyunsaturated acyl chains are more potent than those with saturated acyl chains in the inhibition of serum lysoPLD activity); Bos taurus [Liu 2007]
- 2,2'-methylenebis(4-chlorophenol); Homo sapiens [Hoeglund 2010a]
- 2-(4-[[(2,3-dichlorophenyl)amino]carbonothioyl]-1-piperazinyl)-8-ethyl-5-oxo-5,8-dihydropyrido[2,3-d]pyrimidine-6-carboxylic acid (72.3% residual activity at 0.001 mM using FS-3 as substrate); Homo sapiens [Hoeglund 2010b]
- 2-(4-[[(2,4,6-mesitylphenyl)amino]carbonothioyl]-1-piperazinyl)-8-ethyl-5-oxo-5,8-dihydropyrido[2,3-d]pyrimidine-6-carboxylic acid (53.5% residual activity at 0.001 mM using FS-3 as substrate); Homo sapiens [Hoeglund 2010b]
- 2-(4-[[(2,5-dichlorophenyl)amino]carbonothioyl]-1-piperazinyl)-8-ethyl-5-oxo-5,8-dihydropyrido[2,3-d]pyrimidine-6-carboxylic acid (mixed inhibition, 5.4% residual activity at 0.001 mM using FS-3 as substrate); Homo sapiens [Hoeglund 2010b]
- 2-(4-[[(2-benzothiadiazolphenyl)amino]carbonothioyl]-1-piperazinyl)-8-ethyl-5-oxo-5,8-dihydropyrido[2,3-d]pyrimidine-6-carboxylic acid (63.2% residual activity at 0.001 mM using FS-3 as substrate); Homo sapiens [Hoeglund 2010b]
- 2-(4-[[(2-chlorophenyl)amino]carbonothioyl]-1-piperazinyl)-8-ethyl-5-oxo-5,8-dihydropyrido[2,3-d]pyrimidine-6-carboxylic acid (83.5% residual activity at 0.001 mM using FS-3 as substrate); Homo sapiens [Hoeglund 2010b]
- 2-(4-[[(2-fluorophenyl)amino]carbonothioyl]-1-piperazinyl)-8-ethyl-5-oxo-5,8-dihydropyrido[2,3-d]pyrimidine-6-carboxylic acid (77.3% residual activity at 0.001 mM using FS-3 as substrate); Homo sapiens [Hoeglund 2010b]
- 2-(4-[[(2-iodophenyl)amino]carbonothioyl]-1-piperazinyl)-8-ethyl-5-oxo-5,8-dihydropyrido[2,3-d]pyrimidine-6-carboxylic acid (68.4% residual activity at 0.001 mM using FS-3 as substrate); Homo sapiens [Hoeglund 2010b]
- 2-(4-[[(2-methoxyphenyl)amino]carbonothioyl]-1-piperazinyl)-8-ethyl-5-oxo-5,8-dihydropyrido[2,3-d]pyrimidine-6-carboxylic acid (97.6% residual activity at 0.001 mM using FS-3 as substrate); Homo sapiens [Hoeglund 2010b]
- 2-(4-[[(2-methylesterphenyl)amino]carbonothioyl]-1-piperazinyl)-8-ethyl-5-oxo-5,8-dihydropyrido[2,3-d]pyrimidine-6-carboxylic acid (51.2% residual activity at 0.001 mM using FS-3 as substrate); Homo sapiens [Hoeglund 2010b]
- 2-(4-[[(3,5-bis(trifluoromethyl)phenyl)amino]carbonothioyl]-1-piperazinyl)-8-ethyl-5-oxo-5,8-dihydropyrido[2,3-d]pyrimidine-6-carboxylic acid (competitive inhibition, 34.1% residual activity at 0.001 mM using FS-3 as substrate); Homo sapiens [Hoeglund 2010b]
- 2-(4-[[(3,5-dimethylphenyl)amino]carbonothioyl]-1-piperazinyl)-8-ethyl-5-oxo-5,8-dihydropyrido[2,3-d]pyrimidine-6-carboxylic acid (competitive inhibition, 30.4% residual activity at 0.001 mM using FS-3 as substrate); Homo sapiens [Hoeglund 2010b]
- 2-(4-[[(3-benzothiadiazolphenyl)amino]carbonothioyl]-1-piperazinyl)-8-ethyl-5-oxo-5,8-dihydropyrido[2,3-d]pyrimidine-6-carboxylic acid (competitive inhibition, 28.6% residual activity at 0.001 mM using FS-3 as substrate); Homo sapiens [Hoeglund 2010b]
- 2-(4-[[(3-chlorophenyl)amino]carbonothioyl]-1-piperazinyl)-8-ethyl-5-oxo-5,8-dihydropyrido[2,3-d]pyrimidine-6-carboxylic acid (mixed inhibition, 9.7% residual activity at 0.001 mM using FS-3 as substrate); Homo sapiens [Hoeglund 2010b]
- 2-(4-[[(3-fluorophenyl)amino]carbonothioyl]-1-piperazinyl)-8-ethyl-5-oxo-5,8-dihydropyrido[2,3-d]pyrimidine-6-carboxylic acid (40.5% residual activity at 0.001 mM using FS-3 as substrate); Homo sapiens [Hoeglund 2010b]
- 2-(4-[[(3-iodophenyl)amino]carbonothioyl]-1-piperazinyl)-8-ethyl-5-oxo-5,8-dihydropyrido[2,3-d]pyrimidine-6-carboxylic acid (mixed inhibition, 8.6% residual activity at 0.001 mM using FS-3 as substrate); Homo sapiens [Hoeglund 2010b]
- 2-(4-[[(3-methoxyphenyl)amino]carbonothioyl]-1-piperazinyl)-8-ethyl-5-oxo-5,8-dihydropyrido[2,3-d]pyrimidine-6-carboxylic acid (40.9% residual activity at 0.001 mM using FS-3 as substrate); Homo sapiens [Hoeglund 2010b]
- 2-(4-[[(3-methylphenyl)amino]carbonothioyl]-1-piperazinyl)-8-ethyl-5-oxo-5,8-dihydropyrido[2,3-d]pyrimidine-6-carboxylic acid (competitive inhibition, 41.9% residual activity at 0.001 mM using FS-3 as substrate); Homo sapiens [Hoeglund 2010b]
- 2-(4-[[(3-trifluoromethylphenyl)amino]carbonothioyl]-1-piperazinyl)-8-ethyl-5-oxo-5,8-dihydropyrido[2,3-d]pyrimidine-6-carboxylic acid (competitive inhibition, 0.3% residual activity at 0.001 mM using FS-3 as substrate); Homo sapiens [Hoeglund 2010b]
- 2-(4-[[(4-carboxylphenyl)amino]carbonothioyl]-1-piperazinyl)-8-ethyl-5-oxo-5,8-dihydropyrido[2,3-d]pyrimidine-6-carboxylic acid (72.7% residual activity at 0.001 mM using FS-3 as substrate); Homo sapiens [Hoeglund 2010b]
- 2-(4-[[(4-chlorophenyl)amino]carbonothioyl]-1-piperazinyl)-8-ethyl-5-oxo-5,8-dihydropyrido[2,3-d]pyrimidine-6-carboxylic acid (competitive inhibition, 42.4% residual activity at 0.001 mM using FS-3 as substrate); Homo sapiens [Hoeglund 2010b]
- 2-(4-[[(4-dimethylaminonaphthylphenyl)amino]carbonothioyl]-1-piperazinyl)-8-ethyl-5-oxo-5,8-dihydropyrido[2,3-d]pyrimidine-6-carboxylic acid (59.9% residual activity at 0.001 mM using FS-3 as substrate); Homo sapiens [Hoeglund 2010b]
- 2-(4-[[(4-fluorophenyl)amino]carbonothioyl]-1-piperazinyl)-8-ethyl-5-oxo-5,8-dihydropyrido[2,3-d]pyrimidine-6-carboxylic acid (48.9% residual activity at 0.001 mM using FS-3 as substrate); Homo sapiens [Hoeglund 2010b]
- 2-(4-[[(4-iodophenyl)amino]carbonothioyl]-1-piperazinyl)-8-ethyl-5-oxo-5,8-dihydropyrido[2,3-d]pyrimidine-6-carboxylic acid (mixed inhibition, 32.7% residual activity at 0.001 mM using FS-3 as substrate); Homo sapiens [Hoeglund 2010b]
- 2-(4-[[(4-methoxyphenyl)amino]carbonothioyl]-1-piperazinyl)-8-ethyl-5-oxo-5,8-dihydropyrido[2,3-d]pyrimidine-6-carboxylic acid (79.7% residual activity at 0.001 mM using FS-3 as substrate); Homo sapiens [Hoeglund 2010b]
- 2-(4-[[(4-methylphenyl)amino]carbonothioyl]-1-piperazinyl)-8-ethyl-5-oxo-5,8-dihydropyrido[2,3-d]pyrimidine-6-carboxylic acid (49.9% residual activity at 0.001 mM using FS-3 as substrate); Homo sapiens [Hoeglund 2010b]
- 2-(4-[[(4-morpholinosulfonylphenyl)amino]carbonothioyl]-1-piperazinyl)-8-ethyl-5-oxo-5,8-dihydropyrido[2,3-d]pyrimidine-6-carboxylic acid (64.1% residual activity at 0.001 mM using FS-3 as substrate); Homo sapiens [Hoeglund 2010b]
- 2-(4-[[(4-pyrazolephenyl)amino]carbonothioyl]-1-piperazinyl)-8-ethyl-5-oxo-5,8-dihydropyrido[2,3-d]pyrimidine-6-carboxylic acid (68.6% residual activity at 0.001 mM using FS-3 as substrate); Homo sapiens [Hoeglund 2010b]
- 2-(4-[[(4-trifluoromethylphenyl)amino]carbonothioyl]-1-piperazinyl)-8-ethyl-5-oxo-5,8-dihydropyrido[2,3-d]pyrimidine-6-carboxylic acid (noncompetitive inhibition, 36.2% residual activity at 0.001 mM using FS-3 as substrate); Homo sapiens [Hoeglund 2010b]
- 2-(4-[[(phenyl)amino]carbonothioyl]-1-piperazinyl)-8-ethyl-5-oxo-5,8-dihydropyrido[2,3-d]pyrimidine-6-carboxylic acid phenyl (56.4% residual activity at 0.001 mM using FS-3 as substrate); Homo sapiens [Hoeglund 2010b]
- 2-amino-2-(2-(4-octylphenyl) ethyl)propan-1,3-diol (synonyms FTY720, finolimod, competitive inhibition); Homo sapiens [van Meeteren 2008]
- 2-carba cyclic phosphatidic acid; Homo sapiens [Hoeglund 2010b]
- 3-([4-[(Z)-(3-benzyl-2,4-dioxo-1,3-thiazolidin-5-ylidene)methyl]-3-ethoxyphenoxy]methyl)benzoic acid; Mus musculus [Albers 2010]
- 3-[(4-[(Z)-[3-(4-fluorobenzyl)-2,4-dioxo-1,3-thiazolidin-5-ylidene]methyl]-3-methoxyphenoxy)methyl]benzoic acid (competitive inhibition, 35% residual ATX activity at 0.005 mM); Mus musculus [Albers 2010]
- 3-[(4-[(Z)-[3-(4-fluorobenzyl)-2,4-dioxo-1,3-thiazolidin-5-ylidene]methyl]phenoxy)methyl]benzoic acid (competitive inhibition, 7% residual ATX activity at 0.005 mM); Mus musculus [Albers 2010]
- 3-carba cyclic phosphatidic acid; Homo sapiens [Hoeglund 2010b]
- 4-(5-[(4,6-dioxo-2-thioxotetrahydropyrimidin-5(2H)-ylidene)methyl]furan-2-yl)benzenesulfonamide (90.1% inhibition at 0.01 mM); Mus musculus [Kawaguchi 2013]
- 4-[4-[(5Z)-5-(3,4-dichlorobenzylidene)-4-oxo-4,5-dihydro-1,3-thiazol-2-yl]piperazin-1-yl]butane-1-sulfonic acid; Danio rerio, Mus musculus [Kawaguchi 2013]
- 4-amino-6-(2-[4'-[(E)-(8-amino-1-hydroxy-5,7-disulfonaphthalen-2-yl)diazenyl]-3,3'-dimethoxybiphenyl-4-yl]hydrazinyl)-5-hydroxynaphthalene-1,3-disulfonic acid (99.0% inhibition at 0.01 mM); Mus musculus [Kawaguchi 2013]
- 4-amino-6-(2-{4'-[(E)-(8-amino-1-hydroxy-5,7-disulfonaphthalen-2-yl)diazenyl]-3,3'-dimethoxybiphenyl-4-yl}hydrazinyl)-5-hydroxynaphthalene-1,3-disulfonic acid (26.2% inhibition at 0.01 mM); Danio rerio [Kawaguchi 2013]
- 4-chloro-N-methyl-N-{2-[2-(methylsulfonyl)hydrazinyl]-2-oxoethyl}benzenesulfonamide (70.7% inhibition at 0.01 mM); Mus musculus [Kawaguchi 2013]
- 4-chloro-N-methyl-N-{2-[2-(methylsulfonyl)hydrazinyl]-2-oxoethyl}benzenesulfonamide (non-preferred name) (99.9% inhibition at 0.01 mM); Danio rerio [Kawaguchi 2013]
- 4-{5-[(4,6-dioxo-2-thioxotetrahydropyrimidin-5(2H)-ylidene)methyl]furan-2-yl}benzenesulfonamide (47.1% inhibition at 0.01 mM); Danio rerio [Kawaguchi 2013]
- 5-[4-[(5Z)-5-(3,4-dichlorobenzylidene)-4-oxo-4,5-dihydro-1,3-thiazol-2-yl]piperazin-1-yl]pentanoic acid; Danio rerio, Mus musculus [Kawaguchi 2013]
- [(2R,3S)-3-(hexadecanoylamino)-2-hydroxy-4-[4-(pyridin-2-ylmethoxy)phenyl]butyl]phosphonic acid; Homo sapiens [East 2010]
- [(2R,3S)-3-(hexadecanoylamino)-2-hydroxy-4-[4-[(4-methoxy-3,5-dimethylbenzyl)oxy]phenyl]butyl]phosphonic acid; Homo sapiens [East 2010]
- [(2R,3S)-3-(hexadecanoylamino)-2-hydroxy-4-[4-[(4-methoxy-3,5-dimethylpyridin-2-yl)methoxy]phenyl]butyl]phosphonic acid (i.e. VPC8a202); Homo sapiens [East 2010]
- [(2R,3S)-3-(hexadecanoylamino)-2-hydroxy-4-[4-[(4-methoxy-3-methylbenzyl)oxy]phenyl]butyl]phosphonic acid; Homo sapiens [East 2010]
- [(2R,3S)-3-(hexadecanoylamino)-2-hydroxy-4-[4-[(4-methoxypyridin-2-yl)methoxy]phenyl]butyl]phosphonic acid; Homo sapiens [East 2010]
- [(2R,3S)-4-(4-[[3,5-dimethyl-4-(2,2,2-trifluoroethoxy)pyridin-2-yl]methoxy]phenyl)-3-(hexadecanoylamino)-2-hydroxybutyl]phosphonic acid; Homo sapiens [East 2010]
- [(2R,3S)-4-[4-(benzyloxy)phenyl]-3-(hexadecanoylamino)-2-hydroxybutyl]phosphonic acid; Homo sapiens [East 2010]
- [(2R,3S)-4-[4-[(2,4-dichlorobenzyl)oxy]phenyl]-3-(hexadecanoylamino)-2-hydroxybutyl]phosphonic acid; Homo sapiens [East 2010]
- [(2R,3S)-4-[4-[(3,5-dimethyl-4-propoxypyridin-2-yl)methoxy]phenyl]-3-(hexadecanoylamino)-2-hydroxybutyl]phosphonic acid; Homo sapiens [East 2010]
- [(2R,3S)-4-[4-[(3,5-dimethylbenzyl)oxy]phenyl]-3-(hexadecanoylamino)-2-hydroxybutyl]phosphonic acid; Homo sapiens [East 2010]
- [(2R,3S)-4-[4-[(3,5-dimethylpyridin-2-yl)methoxy]phenyl]-3-(hexadecanoylamino)-2-hydroxybutyl]phosphonic acid; Homo sapiens [East 2010]
- [(2R,3S)-4-[4-[(4-ethoxy-3,5-dimethylpyridin-2-yl)methoxy]phenyl]-3-(hexadecanoylamino)-2-hydroxybutyl]phosphonic acid; Homo sapiens [East 2010]
- [2-([4-[(5Z)-5-(3,4-dichlorobenzylidene)-4-oxo-4,5-dihydro-1,3-thiazol-2-yl]piperazin-1-yl]methyl)phenyl]boronic acid (binding structure, overview); Danio rerio, Mus musculus [Kawaguchi 2013]
- [3-([4-[(5Z)-5-(3,4-dichlorobenzylidene)-4-oxo-4,5-dihydro-1,3-thiazol-2-yl]piperazin-1-yl]methyl)phenyl]boronic acid (binding structure, overview); Danio rerio, Mus musculus [Kawaguchi 2013]
- [3-[(4-[(Z)-[3-(4-fluorobenzyl)-2,4-dioxo-1,3-thiazolidin-5-ylidene]methyl]phenoxy)methyl]phenyl]boronic acid (mixed-type inhibition, complete inhibition at 0.005 mM); Mus musculus [Albers 2010]
- [4-([4-[(5Z)-5-(3,4-dichlorobenzylidene)-4-oxo-4,5-dihydro-1,3-thiazol-2-yl]piperazin-1-yl]methyl)phenyl]boronic acid (binding structure, overview); Danio rerio, Mus musculus [Kawaguchi 2013]
- [4-(tetradecanoylamino)benzyl]phosphonic acid; Homo sapiens [Jiang 2011]
- [4-(tetradecanoylamino)benzyl]phosphonic acid (S32826); Homo sapiens [Hoeglund 2010b]
- ammonium chloride; Homo sapiens [Saunders 2011]
- ATP (extracellular enzyme); Homo sapiens [Xie 2004]
- bis(para-nitrophenyl)phosphate (inhibition above a concentration of 1 mM); Streptomyces chromofuscus [van Meeteren 2005]
- bithionol; Homo sapiens [Hoeglund 2010a]
- bithionol (inhibitory in vitro and in vivo); Homo sapiens, Mus musculus [Hozumi 2013]
- bovine serum albumin (concentration-dependent inhibition on lysoPLD activity in egg white during 24 h incubation); Gallus gallus [Morishige 2007]
- brefeldin-A (inhibitor of trans-Golgi transport, inhibits secretion of ATX); Mus musculus [Pradere 2007]
- Ca2+; Mus musculus [Tsuboi 2011]
- choline; Homo sapiens [Saunders 2011]
- Cu2+; Oryctolagus cuniculus [Kawasaki 1987, Tokumura 2012]
- Cu2+ (the inhibition of extracellular enzyme can be prevented by 2,6-di-tert-butyl-4-hydroxy-methylphenol); Rattus norvegicus [Xie 2004]
- cyclohexanaminium hydrogen [4-([3-[2-(2-methoxyethoxy)ethoxy]propanoyl]amino)benzyl]phosphonate; Homo sapiens [Jiang 2011]
- cyclohexanaminium hydrogen [4-(decanoylamino)benzyl]phosphonate; Homo sapiens [Jiang 2011]
- cyclohexanaminium hydrogen [4-(heptanoylamino)benzyl]phosphonate; Homo sapiens [Jiang 2011]
- cyclohexanaminium hydrogen [4-(tetradecanoylamino)benzyl]phosphonate; Homo sapiens [Jiang 2011]
- cyclohexanaminium hydrogen [[4-(decanoylamino)phenyl](fluoro)methyl]phosphonate; Homo sapiens [Jiang 2011]
- cyclohexanaminium hydrogen [[4-(decanoylamino)phenyl](hydroxy)methyl]phosphonate; Homo sapiens [Jiang 2011]
- cyclohexanaminium hydrogen [[4-(heptanoylamino)phenyl](hydroxy)methyl]phosphonate; Homo sapiens [Jiang 2011]
- cyclohexanaminium hydrogen [fluoro[4-(heptanoylamino)phenyl]methyl]phosphonate; Homo sapiens [Jiang 2011]
- D-histidine (15 mM, 75% inhibition); Homo sapiens [Clair 2005a, Clair 2005b]
- EDTA; Mus musculus, Oryctolagus cuniculus [Tsuboi 2011, Tokumura 2012]
- EDTA (10-20 mM); Homo sapiens [Clair 2005a, Clair 2005b]
- EDTA (98% inhibition); Hemiscorpius lepturus [Borchani 2013]
- EDTA (All isoforms being strongly inhibited by increasing concentrations of EDTA, 100% inhibition for 100 mM of the chelating agent; All isoforms strongly inhibited by increasing concentrations of EDTA, 100% inhibition for 100 mM of the chelating agent); Homo sapiens [Giganti 2008]
- EDTA (All isoforms being strongly inhibited by increasing concentrations of EDTA, 100% inhibition for 100 mM of the chelating agent; All isoforms strongly inhibited by increasing concentrations of EDTA, 100% inhibition for 100 mM of the chelating agent; strongly inhibited by increasing concentrations of EDTA, 100% inhibition for 100 mM of the chelating agent); Mus musculus [Giganti 2008]
- EDTA (extracellular enzyme); Homo sapiens [Xie 2004]
- EDTA (hydrolysis of 1-palmitoyl-glycerophoshorylcholine is inhibited, indicating that a divalent cation is essential for catalytic activity); Rattus norvegicus [Sugimoto 2006]
- EDTA (inhibition of extracellular enzyme); Rattus norvegicus [Xie 2004]
- EDTA (inhibitory effects of EDTA at different concentrations on lysoPLD activity against palmitoyl-lysophosphatidylcholine. Inhibitory effect disappears when Mn2+ or Co2+ are added with EDTA to the egg white. Co-addition of Zn2+, Ni2+, or Cu2+ with EDTA results in 2-3times higher lysoPLD activity); Gallus gallus [Morishige 2007]
- EGTA (48% inhibition); Hemiscorpius lepturus [Borchani 2013]
- EGTA (All isoforms being strongly inhibited by increasing concentrations of EGTA, 100% inhibition for 100 mM of the chelating agent; All isoforms strongly inhibited by increasing concentrations of EGTA, 100% inhibition for 100 mM of the chelating agent); Homo sapiens [Giganti 2008]
- EGTA (All isoforms being strongly inhibited by increasing concentrations of EGTA, 100% inhibition for 100 mM of the chelating agent; All isoforms strongly inhibited by increasing concentrations of EGTA, 100% inhibition for 100 mM of the chelating agent; strongly inhibited by increasing concentrations of EGTA, 100% inhibition for 100 mM of the chelating agent); Mus musculus [Giganti 2008]
- eosin Y; Homo sapiens [Hoeglund 2010a]
- fatty alkyl phosphonate; Homo sapiens [Hoeglund 2010b]
- fatty alkyl thiophosphate; Homo sapiens [Hoeglund 2010b]
- FTY720-phosphate; Homo sapiens [Hoeglund 2010b]
- FTY720P (binds apo-ATX and an ATX with bound FS-3/products complex, noncompetitive/mixed inhibition); Homo sapiens [Saunders 2011]
- G protein (G protein exhibits lysoPLD activity, lysoPLD activity is highly associated with heterotrimeric G protein); Rattus norvegicus [Aoyama 2011]
- Globomycin (Treatment with the signal peptidase inhibitor inhibits ATX secretion by adipocytes treated for 6 h); Mus musculus [Pradere 2007]
- H2L 5210574 (mixed-mode inhibition against ATX-mediated FS-3 hydrolysis); Homo sapiens [Hoeglund 2010a]
- H2L 5564949 (mixed-mode inhibition against ATX-mediated FS-3 hydrolysis); Homo sapiens [Hoeglund 2010a]
- H2L 5761473 (competitive ATX inhibitor); Homo sapiens [Hoeglund 2010a]
- H2L 7839888 (mixed-mode inhibition against ATX-mediated FS-3 hydrolysis); Homo sapiens [Hoeglund 2010a]
- H2L 7905958 (competitive inhibition with respect to ATX-mediated FS-3 hydrolysis and non-competitive inhibition with respect to ATX-mediated 4-nitrophenyl-TMP hydrolysis); Homo sapiens [Hoeglund 2010a]
- H2L 7905958 (potent ATX inhibitor, complete inhibition of FS-3 hydrolysis at 0.01 mM, competitive inhibitor); Homo sapiens [Hoeglund 2010b]
- H2L 7921385 (non-competitive inhibitor); Homo sapiens [Hoeglund 2010a]
- HA155; Danio rerio, Mus musculus [Kawaguchi 2013]
- HA155 (the boron atom on one end of the inhibitor forms a reversible covalent bond with the nucleophile hydroxyl group of Thr209. One of the two boron hydroxyl groups is further stabilized between the two zinc ions, binding structure, overview); Rattus norvegicus [Hausmann 2011]
- Hexachlorophene; Homo sapiens [Hoeglund 2010a]
- Hg2+; Oryctolagus cuniculus [Kawasaki 1987]
- histidine methylester (15 mM, 65% inhibition); Homo sapiens [Clair 2005b]
- histidineamide (15 mM, 20% inhibition); Homo sapiens [Clair 2005b]
- Human serum albumin (could be a regulator of the circulating autotaxin. When the albumin is a fatty acid-free preparation, this slight inhibition disappears; could be a regulator of the circulating autotaxin. When the albumin is a fatty acid-free preparation, this slight inhibition disappears); Homo sapiens [Giganti 2008]
- hypericin (inhibitor of autotaxin beta; new inhibitor of autotaxin beta); Homo sapiens [Giganti 2008]
- hypericin (inhibitor of autotaxin beta; new inhibitor of autotaxin beta; new inhibitor of autotaxin beta); Mus musculus [Giganti 2008]
- iodoacetamide; Rattus norvegicus [Wykle 1977]
- isoquercitrin; Homo sapiens [Ueda 2010]
- isorhamnetin; Homo sapiens [Ueda 2010]
- isorhamnetin-3-O-glucoside; Homo sapiens [Ueda 2010]

References:
[Kawasaki 1987] Kawasaki, T.; Snyder, F. The metabolism of lyso-platelet-activating factor (1-O-alkyl-2-lyso-sn-glycero-3-phosphocholine) by a calcium-dependent lysophospholipase D in rabbit kidney medulla (1987), Biochim. Biophys. Acta, 920, 85-93.
[Wykle 1977] Wykle, R.L.; Kraemer, W.F.; Schremmer, J.M. Studies of lysophospholipase D of rat liver and other tissues (1977), Arch. Biochem. Biophys., 184, 149-155.
[Xie 2004] Xie, Y.; Meier, K.E. Lysophospholipase D and its role in LPA production (2004), Cell. Signal., 16, 975-981.
[Kehlen 2004] Kehlen, A.; Englert, N.; Seifert, A.; Klonisch, T.; Dralle, H.; Langner, J.; Hoang-Vu, C. Expression, regulation and function of autotaxin in thyroid carcinomas (2004), Int. J. Cancer, 109, 833-838.
[van Meeteren 2005] van Meeteren, L.A.; Ruurs, P.; Christodoulou, E.; Goding, J.W.; Takakusa, H.; Kikuchi, K.; Perrakis, A.; Nagano, T.; Moolenaar, W.H. Inhibition of autotaxin by lysophosphatidic acid and sphingosine 1-phosphate (2005), J. Biol. Chem., 280, 21155-21161.
[Clair 2005a] Clair, T.; Koh, E.; Ptaszynska, M.; Bandle, R.W.; Liotta, L.A.; Schiffmann, E.; Stracke, M.L. L-histidine inhibits production of lysophosphatidic acid by the tumor-associated cytokine, autotaxin (2005), Lipids Health Dis., 4, DOI:10.1186/1476-511X-4-5.
[Clair 2005b] Clair, T.; Koh, E.; Ptaszynska, M.; Bandle, R.W.; Liotta, L.A.; Schiffmann, E.; Stracke, M.L. L-histidine inhibits production of lysophosphatidic acid by the tumor-associated cytokine, autotaxin (2005), Lipids Health Dis., 4, 5-5.
[Sugimoto 2006] Sugimoto, S.; Sugimoto, H.; Aoyama, C.; Aso, C.; Mori, M.; Izumi, T. Purification and characterization of lysophospholipase D from rat brain (2006), Biochim. Biophys. Acta, 1761, 1410-1418.
[Morishige 2007] Morishige, J.; Touchika, K.; Tanaka, T.; Satouchi, K.; Fukuzawa, K.; Tokumura, A. Production of bioactive lysophosphatidic acid by lysophospholipase D in hen egg white (2007), Biochim. Biophys. Acta, 1771, 491-499.
[Pradere 2007] Pradere, J.P.; Tarnus, E.; Gres, S.; Valet, P.; Saulnier-Blache, J.S. Secretion and lysophospholipase D activity of autotaxin by adipocytes are controlled by N-glycosylation and signal peptidase (2007), Biochim. Biophys. Acta, 1771, 93-102.
[Liu 2007] Liu, X.W.; Sok, D.E.; Yook, H.S.; Sohn, C.B.; Chung, Y.J.; Kim, M.R. Inhibition of lysophospholipase D activity by unsaturated lysophosphatidic acids or seed extracts containing 1-linoleoyl and 1-oleoyl lysophosphatidic acid (2007), J. Agric. Food Chem., 55, 8717-8722.
[Giganti 2008] Giganti, A.; Rodriguez, M.; Fould, B.; Moulharat, N.; Coge, F.; Chomarat, P.; Galizzi, J.P.; Valet, P.; Saulnier-Blache, J.S.; Boutin, J.A.; Ferry, G. Murine and human autotaxin alpha, beta, gamma isoforms: Gene organization, tissue distribution and biochemical characterization (2008), J. Biol. Chem., 283, 7776-7789.
[van Meeteren 2008] van Meeteren, L.A.; Brinkmann, V.; Saulnier-Blache, J.S.; Lynch, K.R.; Moolenaar, W.H. Anticancer activity of FTY720: phosphorylated FTY720 inhibits autotaxin, a metastasis-enhancing and angiogenic lysophospholipase D (2008), Cancer Lett., 266, 203-208.
[Federico 2008] Federico, L.; Pamuklar, Z.; Smyth, S.S.; Morris, A.J. Therapeutic potential of autotaxin/lysophospholipase d inhibitors (2008), Curr. Drug Targets, 9, 698-708.
[Hoeglund 2010a] Hoeglund, A.B.; Howard, A.L.; Wanjala, I.W.; Pham, T.C.; Parrill, A.L.; Baker, D.L. Characterization of non-lipid autotaxin inhibitors (2010), Bioorg. Med. Chem., 18, 769-776.
[Hoeglund 2010b] Hoeglund, A.B.; Bostic, H.E.; Howard, A.L.; Wanjala, I.W.; Best, M.D.; Baker, D.L.; Parrill, A.L. Optimization of a pipemidic acid autotaxin inhibitor (2010), J. Med. Chem., 53, 1056-1066.
[Albers 2010] Albers, H.M.; Dong, A.; van Meeteren, L.A.; Egan, D.A.; Sunkara, M.; van Tilburg, E.W.; Schuurman, K.; van Tellingen, O.; Morris, A.J.; Smyth, S.S.; Moolenaar, W.H.; Ovaa, H. Boronic acid-based inhibitor of autotaxin reveals rapid turnover of LPA in the circulation (2010), Proc. Natl. Acad. Sci. USA, 107, 7257-7262.
[Aoyama 2011] Aoyama, C.; Sugimoto, H.; Ando, H.; Yamashita, S.; Horibata, Y.; Sugimoto, S.; Satou, M. The heterotrimeric G protein subunits Galphaq and Gbeta1 have lysophospholipase D activity (2011), Biochem. J., 440, 241-250.
[Tsuboi 2011] Tsuboi, K.; Okamoto, Y.; Ikematsu, N.; Inoue, M.; Shimizu, Y.; Uyama, T.; Wang, J.; Deutsch, D.G.; Burns, M.P.; Ulloa, N.M.; Tokumura, A.; Ueda, N. Enzymatic formation of N-acylethanolamines from N-acylethanolamine plasmalogen through N-acylphosphatidylethanolamine-hydrolyzing phospholipase D-dependent and -independent pathways (2011), Biochim. Biophys. Acta, 1811, 565-577.
[East 2010] East, J.E.; Kennedy, A.J.; Tomsig, J.L.; De Leon, A.R.; Lynch, K.R.; Macdonald, T.L. Synthesis and structure-activity relationships of tyrosine-based inhibitors of autotaxin (ATX) (2010), Bioorg. Med. Chem. Lett., 20, 7132-7136.
[Jiang 2011] Jiang, G.; Madan, D.; Prestwich, G.D. Aromatic phosphonates inhibit the lysophospholipase D activity of autotaxin (2011), Bioorg. Med. Chem. Lett., 21, 5098-5101.
[Ueda 2010] Ueda, K.; Yoshihara, M.; Nakao, M.; Tanaka, T.; Sano, S.; Fukuzawa, K.; Tokumura, A. Evaluation of inhibitory actions of flavonols and related substances on lysophospholipase D activity of serum autotaxin by a convenient assay using a chromogenic substrate (2010), J. Agric. Food Chem., 58, 6053-6063.
[Saunders 2011] Saunders, L.P.; Cao, W.; Chang, W.C.; Albright, R.A.; Braddock, D.T.; De La Cruz, E.M. Kinetic analysis of autotaxin reveals substrate-specific catalytic pathways and a mechanism for lysophosphatidic acid distribution (2011), J. Biol. Chem., 286, 30130-30141.
[Fulkerson 2011] Fulkerson, Z.; Wu, T.; Sunkara, M.; Kooi, C.V.; Morris, A.J.; Smyth, S.S. Binding of autotaxin to integrins localizes lysophosphatidic acid production to platelets and mammalian cells (2011), J. Biol. Chem., 286, 34654-34663.
[Hausmann 2011] Hausmann, J.; Kamtekar, S.; Christodoulou, E.; Day, J.E.; Wu, T.; Fulkerson, Z.; Albers, H.M.; van Meeteren, L.A.; Houben, A.J.; van Zeijl, L.; Jansen, S.; Andries, M.; Hall, T.; Pegg, L.E.; Benson, T.E.; Kasiem, M.; Harlos, K.; Kooi, C.W.; Smyth, S.S.; Ovaa, H.; Bollen, M.; Morris, A.J.; Moolenaar, W.H.; Perrakis, A. Structural basis of substrate discrimination and integrin binding by autotaxin (2011), Nat. Struct. Mol. Biol., 18, 198-204.
[Kawaguchi 2013] Kawaguchi, M.; Okabe, T.; Okudaira, S.; Nishimasu, H.; Ishitani, R.; Kojima, H.; Nureki, O.; Aoki, J.; Nagano, T. Screening and X-ray crystal structure-based optimization of autotaxin (ENPP2) inhibitors, using a newly developed fluorescence probe (2013), ACS Chem. Biol., 8, 1713-1721.
[Perrakis 2014] Perrakis, A.; Moolenaar, W.H. Autotaxin: structure-function and signaling (2014), J. Lipid Res., 55, 1010-1018.
[Hozumi 2013] Hozumi, H.; Hokari, R.; Kurihara, C.; Narimatsu, K.; Sato, H.; Sato, S.; Ueda, T.; Higashiyama, M.; Okada, Y.; Watanabe, C.; Komoto, S.; Tomita, K.; Kawaguchi, A.; Nagao, S.; Miura, S. Involvement of autotaxin/lysophospholipase D expression in intestinal vessels in aggravation of intestinal damage through lymphocyte migration (2013), Lab. Invest., 93, 508-519.
[Tokumura 2012] Tokumura, A.; Taira, S.; Kikuchi, M.; Tsutsumi, T.; Shimizu, Y.; Watsky, M.A. Lysophospholipids and lysophospholipase D in rabbit aqueous humor following corneal injury (2012), Prostaglandins Other Lipid Mediat., 97, 83-89.
[Borchani 2013] Borchani, L.; Sassi, A.; Ben Gharsa, H.; Safra, I.; Shahbazzadeh, D.; Ben Lasfar, Z.; El Ayeb, M. The pathological effects of heminecrolysin, a dermonecrotic toxin from Hemiscorpius lepturus scorpion venom are mediated through its lysophospholipase D activity (2013), Toxicon, 68, 30-39.